DAD1 (Homo sapiens): relations recorded in Comparative Toxicogenomics Database
Pathway Commons computed the links between genes from records about chemicals. Many just mean that two genes share a chemical or a treatment in the cited papers.

DAD1 has its expression controlled by FGF2 [PMID 37664457]; INS [PMID 28628672].
DAD1 is affected by 17beta-estradiol [PMID 16474171, 32145629]; 3-isobutyl-1-methyl-7H-xanthine [PMID 28628672]; 4,4'-sulfonyldiphenol [PMID 34186270]; Arsenic Trioxide [PMID 25419056]; Bisphenol B [PMID 34186270]; Delta(9)-tetrahydrocannabinol [PMID 29691375]; Lactic Acid [PMID 30851411]; N,N,N',N'-tetrakis(2-pyridylmethyl)ethylenediamine [PMID 12888634]; aflatoxin B1 [PMID 27153756]; azoxystrobin [PMID 33512557]; bisphenol A [PMID 16474171, 21786754, 25181051, 30248606, 30903817, 32145629 and 1 more]; bisphenol F [PMID 28628672, 34186270]; caffeine [PMID 11793227]; chloropicrin [PMID 26352163]; cisplatin [PMID 21278888]; cobalt dichloride [PMID 19376846]; copper(II) sulfate [PMID 19549813]; cyclosporin A [PMID 20106945]; dexamethasone [PMID 28628672]; diethylstilbestrol [PMID 15766595, 36621641]; doxorubicin [PMID 29803840]; genistein [PMID 16474171]; indometacin [PMID 28628672]; ivermectin [PMID 32959892]; paracetamol [PMID 11793227].
DAD1 is affected by picoxystrobin [PMID 33512557]; polychlorobiphenyl [PMID 16474171]; pyrimidifen [PMID 33512557]; rotenone [PMID 28374803, 33512557]; sodium arsenite [PMID 12760830]; testosterone [PMID 33359661]; thioacetamide [PMID 11793227]; valproic acid [PMID 25979313, 28001369].